MNXR204671: reaction in the MetaNetX namespace

Reaction: Octadecanoyl-ACP (n-C18:0ACP) (MNXM1564046) + NADP(+) (MNXM5) = trans-octadec-2-enoyl-[acyl-carrier protein] (MNXM1564112) + NADPH (MNXM738702)
Not balanced or not checked.

The same reaction in each source database:
- VMH EAR180y: Nicotinamide adenine dinucleotide phosphate - reduced + h + trans-octadec-2-enoyl-[acyl-carrier protein] => Nicotinamide adenine dinucleotide phosphate + Octadecanoyl-ACP (n-C18:0ACP)
